Reaction: dTDP-beta-L-rhamnose (MNXM1106112) + N-acetyl-alpha-D-glucosaminyl-di-trans,octa-cis-undecaprenyl diphosphate (MNXM1363754) = rhamanosyl-N-acetylglucosamyl-undecaprenyl diphosphate (MNXM1372293) + dTDP (MNXM152) + H(+) (MNXM1)
Mass and charge balanced.

The same reaction in each source database:
- ModelSEED: Undecaprenyl diphospho N-acetyl-glucosamine + dTDP-rhamnose = dTDP + rhamanosyl-N-acetylglucosamyl-undecaprenyl diphosphate

Names: rhamnosyltransferase (LPS O16 antigen biosynthesis); O16RHAT

Source identifiers: ModelSEED rxn10707
MetaNetX MNXR197730
